Possible Homo sapiens genes, matched automatically to the figure's text: RPS6KA1, MAPK1, FOS, BAD, BCL2L11, RPS6KA3, YBX1, MAPK3, ESR1, SRC

Caption: Estrogens stimulate ERα complex formation with cytoplasmic signaling proteins like MNAR, cas, and c-SRC. This complex activates the ERK1/2 signal transduction pathway, and phosphorylation of RSK. RSK1 signaling inhibits apoptosis via phosphorylation and inactivation of the pro-apoptotic protein Bad. RSK2 can translocate to the nucleus where it regulates nuclear targets that drive proliferation. In the nucleus RSK directly phosphorylates ERα stimulating its transcriptional activity.
Paper: RSK in Tumorigenesis: Connections to Steroid Signaling. T.S. Karin Eisinger-Mathason, et al. Steroids. ;75(3):191-202. PMC2823981, Figure 5
Pathway figure: RSK in Tumorigenesis: Connections to Steroid Signaling
